# Dual specificity mitogen-activated protein kinase kinase 6 (gene MAP2K6, UniProt Q5E9X2, BMDBP01224)

Organism: Bos taurus
Type: enzyme
EC: 2.7.12.2
General function: Involved in ATP binding
Specific function: Dual specificity protein kinase which acts as an essential component of the MAP kinase signal transduction pathway. With MAP3K3/MKK3, catalyzes the concomitant phosphorylation of a threonine and a tyrosine residue in the MAP kinases p38 MAPK11, MAPK12, MAPK13 and MAPK14 and plays an important role in the regulation of cellular responses to cytokines and all kinds of stresses. Especially, MAP2K3/MKK3 and MAP2K6/MKK6 are both essential for the activation of MAPK11 and MAPK13 induced by environmental stress, whereas MAP2K6/MKK6 is the major MAPK11 activator in response to TNF. MAP2K6/MKK6 also phosphorylates and activates PAK6. The p38 MAP kinase signal transduction pathway leads to direct activation of transcription factors. Nuclear targets of p38 MAP kinase include the transcription factors ATF2 and ELK1. Within the p38 MAPK signal transduction pathway, MAP3K6/MKK6 mediates phosphorylation of STAT4 through MAPK14 activation, and is therefore required for STAT4 activation and STAT4-regulated gene expression in response to IL-12 stimulation. The pathway is also crucial for IL-6-induced SOCS3 expression and down-regulation of IL-6-mediated gene induction; and for IFNG-dependent gene transcription. Has a role in osteoclast differentiation through NF-kappa-B transactivation by TNFSF11, and in endochondral ossification and since SOX9 is another likely downstream target of the p38 MAPK pathway. MAP2K6/MKK6 mediates apoptotic cell death in thymocytes. Acts also as a regulator for melanocytes dendricity, through the modulation of Rho family GTPases (By similarity).

## Reactions
Mitogen-activated protein kinase 1 => Mitogen-activated protein kinase 1 + Hydrogen phosphate
Mitogen-activated protein kinase 8 => Mitogen-activated protein kinase 8 + Hydrogen phosphate
Mitogen-activated protein kinase 11 => Mitogen-activated protein kinase 11 + Hydrogen phosphate
Inactive Mitogen-activated protein kinase 1 => Active Mitogen-activated protein kinase 1

## Associated metabolites
ADP

## Pathways
BCR Signaling Pathway (SMP0120940); Cadmium Induces DNA Synthesis and Proliferation in Macrophages (SMP0108212); CXCR4 Signaling Pathway (SMP0120933); EGF Signalling Pathway (SMP0120924); EPO Signaling Pathway (SMP0120938); FAS signaling pathway ( CD95 ) (SMP0120939); Fc Epsilon Receptor I Signaling in Mast Cells (SMP0108186); GnRH Signaling Pathway (SMP0120925); Growth Hormone Signaling Pathway (SMP0120923); Insulin Signalling (SMP0108189); Intracellular Signalling Through Adenosine Receptor A2a and Adenosine (SMP0108174); Intracellular Signalling Through Adenosine Receptor A2b and Adenosine (SMP0108178); Ras Signaling Pathway (SMP0108210); T Cell Receptor Signaling Pathway (SMP0120935); Toll-Like Receptor Pathway 1 (SMP0120931); Toll-Like Receptor Pathway 2 (SMP0120937)